1-hexadecanoyl-2-(5-oxopentanoyl)-sn-glycero-3-phosphocholine (cpd40932) in ModelSEED biochemistry

formula C29H56NO9P, charge 0; SMILES CCCCCCCCCCCCCCCC(=O)OC[C@H](COP(=O)([O-])OCC[N+](C)(C)C)OC(=O)CCCC=O; InChIKey RKIDALSACBQVTN-HHHXNRCGSA-N

Synonyms: (2R)-2-[(5-oxopentanoyl)oxy]-3-(palmitoyloxy)propyl 2-(trimethylammonio)ethyl phosphate; (2R)-3-(hexadecanoyloxy)-2-[(5-oxopentanoyl)oxy]propyl 2-(trimethylazaniumyl)ethyl phosphate; 1-Palmitoyl-2-(5-oxovaleroyl)-sn-glycero-3-phosphorylcholine; 1-hexadecanoyl-2-(5-oxopentanoyl)-sn-glycero-3-phosphocholine zwitterion; 1-hexadecanoyl-2-(5-oxovaleroyl)-sn-glycero-3-phosphocholine; PC(16:0/5:0(CHO)); POVPC

ChEBI 77890

Consumed in:
- H2O + 1-hexadecanoyl-2-(5-oxopentanoyl)-sn-glycero-3-phosphocholine => H+ + 5-Oxopentanoate + 1-Palmitoylglycerophosphocholine (rxn51185)
- NADPH + H+ + 1-hexadecanoyl-2-(5-oxopentanoyl)-sn-glycero-3-phosphocholine <=> NADP + 1-hexadecanoyl-2-(5-hydroxypentanoyl)-sn-glycero-3-phosphocholine (rxn54484)
- H2O + 1-hexadecanoyl-2-(5-oxopentanoyl)-sn-glycero-3-phosphocholine => H+ + Palmitate + 2-(5-oxopentanoyl)-sn-glycero-3-phosphocholine (rxn55265)